3-oxo-(9Z-hexadecenoyl)-CoA + CoA = (7Z)-tetradecenoyl-CoA + acetyl-CoA
Rhea reaction RHEA:82935

Left side:
- 3-oxo-(9Z-hexadecenoyl)-CoA [(Z)-3-oxohexadec-9-enoyl-CoA(4−)]: CHEBI:232642; formula C37H58N7O18P3S, charge -4; SMILES CCCCCC/C=C\CCCCCC(=O)CC(=O)SCCNC(=O)CCNC(=O)[C@H](O)C(C)(C)COP(=O)([O-])OP(=O)([O-])OC[C@H]1O[C@@H](n2cnc3c(N)ncnc32)[C@H](O)[C@@H]1OP(=O)([O-])[O-]
- CoA [coenzyme A(4−)]: CHEBI:57287; formula C21H32N7O16P3S, charge -4; SMILES CC(C)(COP(=O)([O-])OP(=O)([O-])OC[C@H]1O[C@@H](n2cnc3c(N)ncnc32)[C@H](O)[C@@H]1OP(=O)([O-])[O-])[C@@H](O)C(=O)NCCC(=O)NCCS
Right side:
- (7Z)-tetradecenoyl-CoA [(Z)-tetradec-7-enoyl-CoA(4−)]: CHEBI:232643; formula C35H56N7O17P3S, charge -4; SMILES CCCCCC/C=C\CCCCCC(=O)SCCNC(=O)CCNC(=O)[C@H](O)C(C)(C)COP(=O)([O-])OP(=O)([O-])OC[C@H]1O[C@@H](n2cnc3c(N)ncnc32)[C@H](O)[C@@H]1OP(=O)([O-])[O-]
- acetyl-CoA [acetyl-CoA(4−)]: CHEBI:57288; formula C23H34N7O17P3S, charge -4; SMILES CC(=O)SCCNC(=O)CCNC(=O)[C@H](O)C(C)(C)COP(=O)([O-])OP(=O)([O-])OC[C@H]1O[C@@H](n2cnc3c(N)ncnc32)[C@H](O)[C@@H]1OP(=O)([O-])[O-]
Reaction SMILES (left to right): CCCCCC/C=C\CCCCCC(=O)CC(=O)SCCNC(=O)CCNC(=O)[C@H](O)C(C)(C)COP(=O)([O-])OP(=O)([O-])OC[C@H]1O[C@@H](N2C=NC3=C2N=CN=C3N)[C@H](O)[C@@H]1OP(=O)([O-])[O-].CC(C)(COP(=O)([O-])OP(=O)([O-])OC[C@H]1O[C@@H](N2C=NC3=C2N=CN=C3N)[C@H](O)[C@@H]1OP(=O)([O-])[O-])[C@@H](O)C(=O)NCCC(=O)NCCS>>CCCCCC/C=C\CCCCCC(=O)SCCNC(=O)CCNC(=O)[C@H](O)C(C)(C)COP(=O)([O-])OP(=O)([O-])OC[C@H]1O[C@@H](N2C=NC3=C2N=CN=C3N)[C@H](O)[C@@H]1OP(=O)([O-])[O-].CC(=O)SCCNC(=O)CCNC(=O)[C@H](O)C(C)(C)COP(=O)([O-])OP(=O)([O-])OC[C@H]1O[C@@H](N2C=NC3=C2N=CN=C3N)[C@H](O)[C@@H]1OP(=O)([O-])[O-]
Status: preliminary, chemically balanced.
Gene Ontology function: GO:0003988 acetyl-CoA C-acyltransferase activity
Comment: Inferred from experimental evidence in parent RHEA:78899.
Specific form of: a long-chain fatty acyl-CoA + acetyl-CoA = a long-chain 3-oxo-fatty acyl-CoA + CoA (RHEA:78899)

Enzymes curated in Swiss-Prot (6 proteins, 6 organisms):
- Bos taurus (Bovine): HADHB, Trifunctional enzyme subunit beta, mitochondrial (O46629; physiological direction left-to-right; by similarity)
- Homo sapiens (Human): HADHB, Trifunctional enzyme subunit beta, mitochondrial (P55084; physiological direction left-to-right; curator inference; PMID:1550553, PMID:38372965)
- Macaca fascicularis (Crab-eating macaque) (Cynomolgus monkey): HADHB, Trifunctional enzyme subunit beta, mitochondrial (Q8HXX4; physiological direction left-to-right; by similarity)
- Mus musculus (Mouse): Hadhb, Trifunctional enzyme subunit beta, mitochondrial (Q99JY0; physiological direction left-to-right; by similarity)
- Pan troglodytes (Chimpanzee): HADHB, Trifunctional enzyme subunit beta, mitochondrial (Q5R1W7; physiological direction left-to-right; by similarity)
- Rattus norvegicus (Rat): Hadhb, Trifunctional enzyme subunit beta, mitochondrial (Q60587; physiological direction left-to-right; by similarity)

Literature: PMID:26474213
